Pathway figure: The schematic representation of mechanism by which MSC-derived exosomes containing miR-133b affect glioma cell activities
Paper: Mesenchymal stem cell-derived exosomal microRNA-133b suppresses glioma progression via Wnt/β-catenin signaling pathway by targeting EZH2. Haiyang Xu, et al. Stem Cell Res Ther. 2019;10:381. PMC6915914, F8

Caption: The schematic representation of mechanism by which MSC-derived exosomes containing miR-133b affect glioma cell activities. MSCs transfer miR-133b to glioma cells through exosomes to inhibit the EZH2 expression via suppression of the Wnt/β-catenin signaling pathway, whereby the glioma cell proliferation, migration, and invasion are diminished, and ultimately, the progression of glioma is attenuated
